Organism: Yersinia pestis bv. Antiqua (strain Nepal516)

Member: Undecaprenyl phosphate-alpha-4-amino-4-deoxy-L-arabinose arabinosyl transferase, gene arnT (YPN_1872), UniProt Q1CIH9, EC 2.4.2.43
  4-amino-4-deoxy-alpha-L-arabinopyranosyl di-trans,octa-cis-undecaprenyl phosphate + lipid IVA = lipid IIA + di-trans,octa-cis-undecaprenyl phosphate.
  Location: Cell inner membrane; Multi-pass membrane protein
  Function: Catalyzes the transfer of the L-Ara4N moiety of the glycolipid undecaprenyl phosphate-alpha-L-Ara4N to lipid A. The modified arabinose is attached to lipid A and is required for resistance to polymyxin and cationic antimicrobial peptides.
  Evidence for the pathway: by sequence model

Pathway: 4-amino-4-deoxy-beta-L-arabinose-lipid A biosynthesis (lipopolysaccharide metabolism) in Yersinia pestis bv. Antiqua (strain Nepal516).
